A130040M12Rik (MGI:MGI:2441779)
GO-CAM causal activity model. Organism: Mus musculus.

Annotated activities:
- A130040M12Rik acts causally upstream of or within response to wounding [expression pattern: PMID 24917243]